EC 1.13.11.9: 2,5-dihydroxypyridine 5,6-dioxygenase

Other names: 2,5-dihydroxypyridine oxygenase; pyridine-2,5-diol dioxygenase
Class: Oxidoreductases (EC 1.-.-.-) > Acting on single donors with incorporation of molecular oxygen (oxygenases). The oxygen incorporated need not be derived from O2 (EC 1.13.-.-) > With incorporation of two atoms of oxygen (EC 1.13.11.-)
Reaction catalysed:
- 2,5-dihydroxypyridine + O2 = N-formylmaleamate + H(+)
Rhea reactions: 2,5-dihydroxypyridine + O2 = N-formylmaleamate + H(+) (RHEA:27522)
Comments:
- Formerly EC 1.13.1.9.
Cofactors recorded on its proteins: Fe(2+) (1)
Pathways recorded on its proteins:
- Cofactor degradation; nicotinate degradation (1)

Swiss-Prot proteins (1 in 1 organisms):
- Pseudomonas putida (strain ATCC 47054 / DSM 6125 / CFBP 8728 / NCIMB 11950 / KT2440): nicX (Q88FY1)
